Candidate Homo sapiens genes, from OCR of the figure and alias matching: TAB2, TAB3, ATF2, TNF, ITCH, IL2RA

Caption: Regulatory role of the JNK signaling pathway in coordinating innate and adaptive immune responses during Mtb infection
Paper: Dysregulation of the JNK signaling pathway in tuberculosis: mechanisms and therapeutic strategies. Yushan Yao, et al. Front Cell Infect Microbiol. 2025 Nov 26;15(NA). PMC12689912, F3
Pathway figure: Dysregulation of the JNK signaling pathway in tuberculosis: mechanisms and therapeutic strategies
